GYPA (glycophorin A (MNS blood group))
Signalling relations curated in SPIKE. Organism: Homo sapiens.

Interacts with: GYPA [PMID 14681217]; GYPA [PMID 14681217]